A drug

Properties:
* Formula: C50H44N6O13(C2H4O)n

Efficacy:
* Antineoplastic, Topoisomerase I inhibitor

Targets:
* TOP1

Class:
* Antineoplastic
* DG01529  Topoisomerase inhibitor
* DG01526  Topoisomerase I inhibitor

This drug is Pegamotecan (USAN).
KEGG drug D05385
Also called: Prothecan (TN)

Classification:
* Drug groups > Antineoplastic > DG01529  Topoisomerase inhibitor > DG01526  Topoisomerase I inhibitor
* Target-based classification of drugs > Enzymes > Isomerases (EC5) > DNA topoisomerase > TOP1

Comment:
* Treatment of gastric and gastroesophageal junction adenocarcinoma

Cross-references:
* CAS: 581079-18-7
* PubChem: 47207061
* LigandBox: D05385
